# Biosynthesis of secondary metabolites (part 20 of 29)
KEGG reference pathway map01110

Further reactions:
D-Ribose 5-phosphate <=> 5-Phospho-alpha-D-ribose 1-diphosphate. Reaction R01049: ATP + D-Ribose 5-phosphate <=> AMP + 5-Phospho-alpha-D-ribose 1-diphosphate [EC 2.7.6.1]. Catalysed by ribose-phosphate pyrophosphokinase (PRPS, prsA, K00948).
Reaction R01056: D-Ribose 5-phosphate <=> D-Ribulose 5-phosphate [EC 5.3.1.6]. Catalysed by ribose 5-phosphate isomerase A (rpiA, K01807); ribose 5-phosphate isomerase B (rpiB, K01808).
D-Glyceraldehyde 3-phosphate + Sedoheptulose 7-phosphate <=> D-Erythrose 4-phosphate + D-Fructose 6-phosphate. Reaction R08575: Sedoheptulose 7-phosphate + D-Glyceraldehyde 3-phosphate <=> D-Erythrose 4-phosphate + D-Fructose 6-phosphate [EC 2.2.1.2]. Catalysed by transaldolase (TALDO1, talB, K00616); transaldolase / glucose-6-phosphate isomerase (tal-pgi, K13810).
D-Fructose 6-phosphate <=> D-Fructose 1,6-bisphosphate. Reaction R00762: D-Fructose 1,6-bisphosphate + H2O <=> D-Fructose 6-phosphate + Orthophosphate [EC 3.1.3.11]. Catalysed by fructose-1,6-bisphosphatase I / sedoheptulose-1,7-bisphosphatase (fbp-SEBP, K01086); fructose 1,6-bisphosphate aldolase/phosphatase (fbp, K01622); fructose-1,6-bisphosphatase II (glpX, K02446); fructose-1,6-bisphosphatase I (FBP, fbp, K03841); fructose-1,6-bisphosphatase III (fbp3, K04041); fructose-1,6-bisphosphatase II / sedoheptulose-1,7-bisphosphatase (glpX-SEBP, K11532); fructose-bisphosphatase (gpm2, K28849).
D-Fructose 1,6-bisphosphate <=> 6-Deoxy-5-ketofructose 1-phosphate. Reaction R10049: Methylglyoxal + D-Fructose 1,6-bisphosphate <=> D-Glyceraldehyde 3-phosphate + 6-Deoxy-5-ketofructose 1-phosphate [EC 2.2.1.11]. Catalysed by fructose-bisphosphate aldolase / 6-deoxy-5-ketofructose 1-phosphate synthase (K16305).
L-Aspartate 4-semialdehyde + 6-Deoxy-5-ketofructose 1-phosphate <=> 2-Amino-3,7-dideoxy-D-threo-hept-6-ulosonic acid. Reaction R08568: L-Aspartate 4-semialdehyde + 6-Deoxy-5-ketofructose 1-phosphate <=> 2-Amino-3,7-dideoxy-D-threo-hept-6-ulosonic acid + Hydroxypyruvaldehyde phosphate [EC 2.2.1.10]. Catalysed by fructose-bisphosphate aldolase / 2-amino-3,7-dideoxy-D-threo-hept-6-ulosonate synthase (K16306).
2-Amino-3,7-dideoxy-D-threo-hept-6-ulosonic acid <=> 3-Dehydroquinate. Reaction R08569: 2-Amino-3,7-dideoxy-D-threo-hept-6-ulosonic acid + H2O + NAD+ <=> 3-Dehydroquinate + Ammonia + NADH + H+ [EC 1.4.1.24]. Catalysed by 3-dehydroquinate synthase II (K11646).
D-Fructose 6-phosphate <=> D-Fructose 1,6-bisphosphate. Reaction R00764: Diphosphate + D-Fructose 6-phosphate <=> Orthophosphate + D-Fructose 1,6-bisphosphate [EC 2.7.1.90]. Catalysed by diphosphate-dependent phosphofructokinase (pfp, PFP, K00895); ATP-dependent phosphofructokinase / diphosphate-dependent phosphofructokinase (pfk, pfp, K21071).
D-Fructose 6-phosphate <=> D-Fructose 1,6-bisphosphate. Reaction R05805: ADP + D-Fructose 6-phosphate <=> AMP + D-Fructose 1,6-bisphosphate [EC 2.7.1.146]. Catalysed by ADP-dependent phosphofructokinase/glucokinase (pfkC, K00918).
Reaction R11429: D-Mannose 1-phosphate <=> NDP-D-mannose. Catalysed by NDP-mannose synthase (ncsC, K21210).
Reaction R11430: NDP-D-mannose <=> NDP-4-oxo-6-deoxy-D-mannose. Catalysed by NDP-hexose 4,6-dehydratase (ncsC1, K21211).
Reaction R11431: NDP-4-oxo-6-deoxy-D-mannose <=> NDP-2,6-dideoxy-D-glycero-hex-2-enos-4-ulose. Catalysed by NDP-hexose 2,3-dehydratase (ncsC2, K21212).
Reaction R11432: NDP-2,6-dideoxy-D-glycero-hex-2-enos-4-ulose <=> NDP-2-amino-4-oxo-2,6-dideoxy-D-galactose. Catalysed by aminotransferase (ncsC3, K21213).
Reaction R11433: NDP-2-amino-4-oxo-2,6-dideoxy-D-galactose <=> NDP-2-amino-2,6-dideoxy-D-galactose. Catalysed by NDP-hexose 4-ketoreductase (ncsC4, K21214).
Reaction R11434: NDP-2-amino-2,6-dideoxy-D-galactose <=> NDP-2-methylamino-2,6-dideoxy-D-galactose [EC 2.1.1.-]. Catalysed by N-methyltransferase (ncsC5, K21215).
L-2-Aminoadipate <=> 2-Oxoadipate. Reaction R01939: L-2-Aminoadipate + 2-Oxoglutarate <=> 2-Oxoadipate + L-Glutamate [EC 2.6.1.39]. Catalysed by kynurenine/2-aminoadipate aminotransferase (AADAT, KAT2, K00825); aromatic amino acid aminotransferase I / 2-aminoadipate transaminase (ARO8, K00838); 2-aminoadipate transaminase (LYSN, K05825).
2-Oxoadipate <=> Glutaryl-CoA. Reaction R01933: 2-Oxoadipate + CoA + NAD+ <=> Glutaryl-CoA + CO2 + NADH + H+ [EC 1.2.1.-]. Catalysed by dihydrolipoyl dehydrogenase (DLD, lpd, K00382); 2-oxoglutarate dehydrogenase E2 component (dihydrolipoamide succinyltransferase) (DLST, sucB, K00658); 2-oxoadipate dehydrogenase E1 component (DHKTD1, K15791).
Glutaryl-CoA <=> Crotonoyl-CoA. Reaction R02488: Glutaryl-CoA + Electron-transferring flavoprotein <=> Crotonoyl-CoA + Reduced electron-transferring flavoprotein + CO2 [EC 1.3.8.6]. Catalysed by glutaryl-CoA dehydrogenase (GCDH, gcdH, K00252).
L-2-Aminoadipate <=> L-2-Aminoadipate adenylate. Reaction R03098: L-2-Aminoadipate + ATP <=> L-2-Aminoadipate adenylate + Diphosphate [EC 1.2.1.95]. Catalysed by L-2-aminoadipate reductase (LYS2, K00143).
L-2-Aminoadipate adenylate <=> alpha-Aminoadipoyl-S-acyl enzyme. Reaction R04863: L-2-Aminoadipate adenylate + Holo-Lys2 <=> alpha-Aminoadipoyl-S-acyl enzyme + AMP [EC 1.2.1.95]. Catalysed by L-2-aminoadipate reductase (LYS2, K00143).
alpha-Aminoadipoyl-S-acyl enzyme <=> L-2-Aminoadipate 6-semialdehyde. Reaction R04390: alpha-Aminoadipoyl-S-acyl enzyme + NADPH + H+ <=> L-2-Aminoadipate 6-semialdehyde + Holo-Lys2 + NADP+ [EC 1.2.1.95]. Catalysed by L-2-aminoadipate reductase (LYS2, K00143).
L-2-Aminoadipate 6-semialdehyde <=> N6-(L-1,3-Dicarboxypropyl)-L-lysine. Reaction R02313: N6-(L-1,3-Dicarboxypropyl)-L-lysine + NAD+ + H2O <=> L-Glutamate + L-2-Aminoadipate 6-semialdehyde + NADH + H+ [EC 1.5.1.9]. Catalysed by alpha-aminoadipic semialdehyde synthase (AASS, K14157).
N6-(L-1,3-Dicarboxypropyl)-L-lysine <=> L-Lysine. Reaction R00715: N6-(L-1,3-Dicarboxypropyl)-L-lysine + NAD+ + H2O <=> L-Lysine + 2-Oxoglutarate + NADH + H+ [EC 1.5.1.7]. Catalysed by saccharopine dehydrogenase (NAD+, L-lysine forming) (LYS1, K00290).
N6-(L-1,3-Dicarboxypropyl)-L-lysine <=> L-Lysine. Reaction R00716: N6-(L-1,3-Dicarboxypropyl)-L-lysine + NADP+ + H2O <=> L-Lysine + 2-Oxoglutarate + NADPH + H+ [EC 1.5.1.8]. Catalysed by alpha-aminoadipic semialdehyde synthase (AASS, K14157).
L-2-Aminoadipate 6-semialdehyde <=> N6-(L-1,3-Dicarboxypropyl)-L-lysine. Reaction R02315: N6-(L-1,3-Dicarboxypropyl)-L-lysine + NADP+ + H2O <=> L-Glutamate + L-2-Aminoadipate 6-semialdehyde + NADPH + H+ [EC 1.5.1.10]. Catalysed by saccharopine dehydrogenase (NADP+, L-glutamate forming) (LYS9, K00293); spermidine synthase / saccharopine dehydrogenase (NADP+, L-glutamate-forming) (SPE3-LYS9, K24034).
L-2-Aminoadipate <=> L-2-Aminoadipate 6-semialdehyde. Reaction R03102: L-2-Aminoadipate 6-semialdehyde + NAD+ + H2O <=> L-2-Aminoadipate + NADH + H+ [EC 1.2.1.31]. Catalysed by aldehyde dehydrogenase family 7 member A1 (ALDH7A1, K14085).
L-2-Aminoadipate <=> L-2-Aminoadipate 6-semialdehyde. Reaction R03103: L-2-Aminoadipate 6-semialdehyde + NADP+ + H2O <=> L-2-Aminoadipate + NADPH + H+ [EC 1.2.1.31]. Catalysed by aldehyde dehydrogenase family 7 member A1 (ALDH7A1, K14085).
Deacetylcephalosporin C <=> Cephalosporin C. Reaction R03062: Cephalosporin C + H2O <=> Deacetylcephalosporin C + Acetate [EC 3.1.1.41]. Catalysed by cephalosporin-C deacetylase (cah, K01060).
Cephalosporin C <=> (7R)-7-(5-Carboxy-5-oxopentanoyl)aminocephalosporinate. Reaction R03063: Cephalosporin C + 2-Oxoglutarate <=> (7R)-7-(5-Carboxy-5-oxopentanoyl)aminocephalosporinate + D-Glutamate [EC 2.6.1.74]. Enzyme: cephalosporin-C transaminase.
Links (7R)-7-(5-Carboxy-5-oxopentanoyl)aminocephalosporinate and (7R)-7-(4-Carboxybutanamido)cephalosporanate. Reaction R07401: (7R)-7-(5-Carboxy-5-oxopentanoyl)aminocephalosporinate + Hydrogen peroxide <=> (7R)-7-(4-Carboxybutanamido)cephalosporanate + CO2 + H2O.
(7R)-7-(4-Carboxybutanamido)cephalosporanate <=> 7-Aminocephalosporanic acid. Reaction R07402: (7R)-7-(4-Carboxybutanamido)cephalosporanate + H2O <=> 7-Aminocephalosporanic acid + Glutarate [EC 3.5.1.93]. Catalysed by glutaryl-7-aminocephalosporanic-acid acylase (gca, K12748).
Cephalosporin C <=> (7R)-7-(5-Carboxy-5-oxopentanoyl)aminocephalosporinate. Reaction R07400: Cephalosporin C + H2O + Oxygen <=> (7R)-7-(5-Carboxy-5-oxopentanoyl)aminocephalosporinate + Ammonia + Hydrogen peroxide [EC 1.4.3.3]. Catalysed by D-amino-acid oxidase (DAO, aao, K00273).
Reaction R06676: Methyl nogalonate <=> Auraviketone [EC 5.5.1.23]. Catalysed by nogalonic acid methyl ester cyclase / aklanonic acid methyl ester cyclase (snoaL, dnrD, K15943).
Auraviketone <=> Auramycinone. Reaction R06677: Auraviketone + NADPH + H+ <=> Auramycinone + NADP+ [EC 1.1.1.362]. Catalysed by nogalaviketone/aklaviketone reductase (snoaF, dnrE, K15944).
Reaction R09330: Nogalavinone <=> 1-OH-Nogalamycinone. Catalysed by C-1 hydroxylase (snoaL2, K15945).
Aklavinone <=> epsilon-Rhodomycinone. Reaction R06683: Aklavinone + NADPH + H+ + Oxygen <=> epsilon-Rhodomycinone + NADP+ + H2O [EC 1.14.13.180]. Catalysed by aklavinone 12-hydroxylase (dnrF, rdmE, K15950).
epsilon-Rhodomycinone <=> Rhodomycin D. Reaction R06684: epsilon-Rhodomycinone + dTDP-beta-L-daunosamine <=> Rhodomycin D + dTDP [EC 2.4.1.-]. Catalysed by glycosyltransferase (dnrS, K15951); glycosyltransferase auxiliary protein (dnrQ, K15952).
Rhodomycin D <=> 10-Carboxy-13-deoxycarminomycin. Reaction R06685: Rhodomycin D + H2O <=> 10-Carboxy-13-deoxycarminomycin + Methanol. Catalysed by 10-carbomethoxy-13-deoxycarminomycin esterase (dnrP, dauP, K15953).
10-Carboxy-13-deoxycarminomycin <=> 13-Deoxycarminomycin. Reaction R06686: 10-Carboxy-13-deoxycarminomycin <=> 13-Deoxycarminomycin + CO2. Catalysed by 10-carbomethoxy-13-deoxycarminomycin esterase (dnrP, dauP, K15953).
13-Deoxycarminomycin <=> 13-Deoxydaunorubicin. Reaction R06687: 13-Deoxycarminomycin + S-Adenosyl-L-methionine <=> 13-Deoxydaunorubicin + S-Adenosyl-L-homocysteine [EC 2.1.1.292]. Catalysed by carminomycin 4-O-methyltransferase (dnrK, dauK, K15954).
13-Deoxydaunorubicin <=> 13-Dihydrodaunorubicin. Reaction R06688: 13-Deoxydaunorubicin + NADPH + H+ + Oxygen <=> 13-Dihydrodaunorubicin + NADP+ + H2O [EC 1.14.13.181]. Catalysed by 13-deoxydaunorubicin hydroxylase (doxA, CYP129A, K15955).
13-Dihydrodaunorubicin <=> Daunorubicin. Reaction R06689: 13-Dihydrodaunorubicin + NADPH + H+ + Oxygen <=> Daunorubicin + NADP+ + 2 H2O [EC 1.14.13.181]. Catalysed by 13-deoxydaunorubicin hydroxylase (doxA, CYP129A, K15955).
Daunorubicin <=> Doxorubicin. Reaction R06690: Daunorubicin + NADPH + H+ + Oxygen <=> Doxorubicin + NADP+ + H2O [EC 1.14.13.181]. Catalysed by 13-deoxydaunorubicin hydroxylase (doxA, CYP129A, K15955).
Reaction R06694: Daunorubicin <=> (13S)-13-Dihydrodaunorubicin. Catalysed by daunorubicin C-13 ketoreductase (dnrU, K15956).
13-Deoxycarminomycin <=> 13-Dihydrocarminomycin. Reaction R06691: 13-Deoxycarminomycin + NADPH + H+ + Oxygen <=> 13-Dihydrocarminomycin + NADP+ + H2O [EC 1.14.13.181]. Catalysed by 13-deoxydaunorubicin hydroxylase (doxA, CYP129A, K15955).
13-Dihydrocarminomycin <=> Carminomycin. Reaction R06692: 13-Dihydrocarminomycin + NADPH + H+ + Oxygen <=> Carminomycin + NADP+ + 2 H2O [EC 1.14.13.181]. Catalysed by 13-deoxydaunorubicin hydroxylase (doxA, CYP129A, K15955).
Carminomycin <=> Daunorubicin. Reaction R06693: Carminomycin + S-Adenosyl-L-methionine <=> Daunorubicin + S-Adenosyl-L-homocysteine [EC 2.1.1.292]. Catalysed by carminomycin 4-O-methyltransferase (dnrK, dauK, K15954).
Reaction R09336: epsilon-Rhodomycinone <=> epsilon-Rhodomycin T.
epsilon-Rhodomycin T <=> 15-Demethoxy-epsilon-rhodomycin. Reaction R09337: epsilon-Rhodomycin T + H2O <=> 15-Demethoxy-epsilon-rhodomycin + Methanol [EC 3.1.1.95]. Catalysed by aclacinomycin methylesterase (rdmC, K15957).
15-Demethoxy-epsilon-rhodomycin <=> beta-Rhodomycin. Reaction R09338: 15-Demethoxy-epsilon-rhodomycin + Oxygen + 2 Glutathione <=> beta-Rhodomycin + CO2 + H2O + Glutathione disulfide. Catalysed by SAM-dependent hydroxylase (rdmB, K15958).
Aklavinone <=> Aclacinomycin T. Reaction R09331: Aklavinone + dTDP-beta-L-rhodosamine <=> Aclacinomycin T + dTDP [EC 2.4.1.326]. Catalysed by aklavinone 7-alpha-L-rhodosaminyltransferase (aknS, K15946); aklavinone 7-alpha-L-rhodosaminyltransferase auxiliary protein (aknT, K15947).
Aclacinomycin T <=> Aclacinomycin S. Reaction R09332: Aclacinomycin T + dTDP-2-deoxy-beta-L-fucose <=> Aclacinomycin S + dTDP [EC 2.4.1.327]. Catalysed by aclacinomycin-T 2-deoxy-L-fucose transferase (aknK, K15948).
Reaction R09333: Aclacinomycin S <=> Aclacinomycin N.
Aclacinomycin N <=> Aclacinomycin A. Reaction R09334: Aclacinomycin N + Oxygen <=> Aclacinomycin A + Hydrogen peroxide [EC 1.1.3.45]. Catalysed by aclacinomycin-N/aclacinomycin-A oxidase (aknOx, K15949).
Aclacinomycin A <=> Aclacinomycin Y. Reaction R09335: Aclacinomycin A + Oxygen <=> Aclacinomycin Y + Hydrogen peroxide [EC 1.3.3.14]. Catalysed by aclacinomycin-N/aclacinomycin-A oxidase (aknOx, K15949).
Aclacinomycin T <=> 15-Demethylaclacinomycin T. Reaction R10545: Aclacinomycin T + H2O <=> 15-Demethylaclacinomycin T + Methanol [EC 3.1.1.95]. Catalysed by aclacinomycin methylesterase (rdmC, K15957).
Reaction R06714: Tetracenomycin A2 <=> Tetracenomycin X.
Chlortetracycline <=> 11a-Hydroxy-7-chlortetracycline. Reaction R11526: Chlortetracycline + NADPH + H+ + Oxygen <=> 11a-Hydroxy-7-chlortetracycline + NADP+ + H2O [EC 1.14.13.231]. Catalysed by tetracycline 11a-monooxygenase, tetracycline resistance protein (tetX, K18221).
Sirohydrochlorin <=> Nickel-sirohydrochlorin. Reaction R11626: Sirohydrochlorin + Nickel(2+) <=> Nickel-sirohydrochlorin + 2 H+ [EC 4.99.1.11]. Catalysed by sirohydrochlorin cobalto/nickelchelatase (cfbA, K22011).
Nickel-sirohydrochlorin <=> Nickel-sirohydrochlorin a,c-diamide. Reaction R11627: Nickel-sirohydrochlorin + 2 ATP + 2 L-Glutamine + 2 H2O <=> Nickel-sirohydrochlorin a,c-diamide + 2 ADP + 2 L-Glutamate + 2 Orthophosphate [EC 6.3.5.12]. Catalysed by Ni-sirohydrochlorin a,c-diamide synthase (cfbB, K22012).
Nickel-sirohydrochlorin a,c-diamide <=> 15,17(3)-Seco-F430-17(3)-acid. Reaction R11628: ATP + Nickel-sirohydrochlorin a,c-diamide + 3 Reduced acceptor + H2O <=> ADP + Orthophosphate + 15,17(3)-Seco-F430-17(3)-acid + 3 Acceptor [EC 6.3.3.7]. Catalysed by Ni-sirohydrochlorin a,c-diamide reductive cyclase subunit CfbC (cfbC, K21610); Ni-sirohydrochlorin a,c-diamide reductive cyclase subunit CfbD (cfbD, K21611).
15,17(3)-Seco-F430-17(3)-acid <=> Coenzyme F430. Reaction R11629: 15,17(3)-Seco-F430-17(3)-acid + ATP <=> Coenzyme F430 + ADP + Orthophosphate [EC 6.4.1.9]. Catalysed by coenzyme F430 synthetase (cfbE, K21612).
1-Deoxypentalenate <=> Pentalenate. Reaction R10158: 1-Deoxypentalenate + Reduced ferredoxin + Oxygen <=> Pentalenate + Oxidized ferredoxin + H2O [EC 1.14.15.11]. Catalysed by pentalenic acid synthase (CYP105D, K17876).
1-Deoxy-11-oxopentalenate <=> Neopentalenolactone D. Reaction R10155: 1-Deoxy-11-oxopentalenate + NADPH + H+ + Oxygen <=> Neopentalenolactone D + NADP+ + H2O [EC 1.14.13.171]. Catalysed by pentalenolactone D synthase (pntE, penE, K18091).
Anthranilate <=> N-Methylanthranilate. Reaction R00984: S-Adenosyl-L-methionine + Anthranilate <=> S-Adenosyl-L-homocysteine + N-Methylanthranilate [EC 2.1.1.111]. Catalysed by anthranilate N-methyltransferase (ANMT, K12643).
N-Methylanthranilate <=> N-Methylanthraniloyl-CoA. Reaction R07416: ATP + N-Methylanthranilate + CoA <=> AMP + Diphosphate + N-Methylanthraniloyl-CoA [EC 6.2.1.32]. Enzyme: anthranilate---CoA ligase.
N-Methylanthraniloyl-CoA <=> 1,3-Dihydroxy-N-methylacridone. Reaction R07250: 3 Malonyl-CoA + N-Methylanthraniloyl-CoA <=> 4 CoA + 1,3-Dihydroxy-N-methylacridone + 3 CO2 + H2O [EC 2.3.1.159]. Catalysed by acridone synthase (K12644).
Reaction R08470: 1,3-Dihydroxy-N-methylacridone <=> Melicopicine.
Reaction R08471: 1,3-Dihydroxy-N-methylacridone <=> Acronycine.
Reaction R08472: 1,3-Dihydroxy-N-methylacridone <=> Rutacridone.
Reaction R11253: 5-epi-Valiolone <=> 2-Keto-5-epi-valiolone. Catalysed by 5-epi-valiolone oxidase (cetL, K20441).
Reaction R11254: 2-Keto-5-epi-valiolone <=> 2-Amino-5-epi-valiolone. Catalysed by 2-keto-5-epi-valolone aminotransferase (cetM, K20442).
Reaction R11252: 2-Amino-5-epi-valiolone <=> 2-Aminovalienone.
Reaction R11235: Valienone 7-phosphate <=> 1-epi-Valienol 7-phosphate.
Reaction R11498: Valienone 7-phosphate <=> Valienol 7-phosphate.
GDP-valienol + Validamine 7-phosphate <=> Validoxylamine A 7'-phosphate. Reaction R11497: GDP-valienol + Validamine 7-phosphate <=> Validoxylamine A 7'-phosphate + GDP [EC 2.5.1.135]. Catalysed by validamine 7-phosphate valienyltransferase (valL, salC, K20436).
Validamycin A <=> Validamycin B. Reaction R11340: Validamycin A + 2-Oxoglutarate + Oxygen <=> Validamycin B + Succinate + CO2 [EC 1.14.11.52]. Catalysed by validamycin A dioxygenase (vldW, K21036).
Reaction R06329: Gibberellin A12 <=> Gibberellin A53. Catalysed by gibberellin 13-oxidase (CYP714B, K20666).
Reaction R06333: Gibberellin A12 <=> Gibberellin A14.
Dihydrosanguinarine <=> 10-Hydroxydihydrosanguinarine. Reaction R04702: Dihydrosanguinarine + [Reduced NADPH---hemoprotein reductase] + Oxygen <=> 10-Hydroxydihydrosanguinarine + [Oxidized NADPH---hemoprotein reductase] + H2O [EC 1.14.14.100]. Enzyme: dihydrosanguinarine 10-monooxygenase.
10-Hydroxydihydrosanguinarine <=> Dihydrochelirubine. Reaction R04707: S-Adenosyl-L-methionine + 10-Hydroxydihydrosanguinarine <=> S-Adenosyl-L-homocysteine + Dihydrochelirubine + H+ [EC 2.1.1.119]. Enzyme: 10-hydroxydihydrosanguinarine 10-O-methyltransferase.
Dihydrochelirubine <=> 12-Hydroxydihydrochelirubine. Reaction R04708: Dihydrochelirubine + [Reduced NADPH---hemoprotein reductase] + Oxygen <=> 12-Hydroxydihydrochelirubine + [Oxidized NADPH---hemoprotein reductase] + H2O [EC 1.14.14.101]. Enzyme: dihydrochelirubine 12-monooxygenase.
12-Hydroxydihydrochelirubine <=> Dihydromacarpine. Reaction R04705: S-Adenosyl-L-methionine + 12-Hydroxydihydrochelirubine <=> S-Adenosyl-L-homocysteine + Dihydromacarpine + H+ [EC 2.1.1.120]. Enzyme: 12-hydroxydihydrochelirubine 12-O-methyltransferase.
Dihydromacarpine <=> Macarpine. Reaction R04768: Dihydromacarpine + Oxygen + H+ <=> Macarpine + Hydrogen peroxide [EC 1.5.3.12]. Enzyme: dihydrobenzophenanthridine oxidase.
Indole <=> L-Tryptophan. Reaction R00674: L-Serine + Indole <=> L-Tryptophan + H2O [EC 4.2.1.122, 4.2.1.20]. Catalysed by tryptophan synthase alpha chain (trpA, K01695); tryptophan synthase beta chain (trpB, K01696); tryptophan synthase beta chain (trpB, K06001).
S-Adenosyl-L-methionine <=> S-Adenosylmethioninamine. Reaction R00178: S-Adenosyl-L-methionine + H+ <=> S-Adenosylmethioninamine + CO2 [EC 4.1.1.50]. Catalysed by S-adenosylmethionine decarboxylase (speD, AMD1, K01611).
Reaction R06334: Gibberellin A15 open lactone <=> Gibberellin A37 open lactone.
Links Gibberellin A24 and Gibberellin A36. Reaction R06335: Gibberellin A24 + 2-Oxoglutarate + Oxygen <=> Gibberellin A36 + Succinate + CO2.
Reaction R06332: Gibberellin A9 <=> Gibberellin A20. Catalysed by gibberellin 13-oxidase (GA13ox, K24460).
Reaction R06346: Gibberellin A20 <=> Gibberellin A5 [EC 1.14.11.-].
Gibberellin A9 <=> Gibberellin A51. Reaction R06337: Gibberellin A9 + 2-Oxoglutarate + Oxygen <=> Gibberellin A51 + Succinate + CO2 [EC 1.14.11.13]. Catalysed by gibberellin 2beta-dioxygenase (GA2ox, K04125).
Reaction R06343: Gibberellin A51 <=> Gibberellin A51-catabolite [EC 1.14.11.13]. Catalysed by gibberellin 2beta-dioxygenase (GA2ox, K04125).
Reaction R06349: Gibberellin A9 <=> 2,3-Dehydro-gibberellin A9 [EC 1.14.11.-].
Reaction R06350: 2,3-Dehydro-gibberellin A9 <=> Gibberellin A7 [EC 1.14.11.-].
Reaction R13729: (2-Aminobenzoyl)acetate <=> 2-Hydroxylaminobenzoylacetate. Catalysed by 2-aminobenzoylacetate monooxygenase (pqsL, K18004).
Reaction R05826: 16-Epivellosimine <=> Vellosimine. Non-enzymatic.
Vomilenine <=> Raucaffricine. Reaction R03703: Raucaffricine + H2O <=> Vomilenine + D-Glucose [EC 3.2.1.125]. Catalysed by raucaffricine beta-D-glucosidase / vomilenine glucosyltransferase (RG, K12695).
Vomilenine <=> Raucaffricine. Reaction R05882: UDP-glucose + Vomilenine <=> UDP + Raucaffricine [EC 2.4.1.219]. Catalysed by raucaffricine beta-D-glucosidase / vomilenine glucosyltransferase (RG, K12695).
Links 17-O-Acetylnorajmaline and 17-O-Acetylajmaline. Reaction R12138: 17-O-Acetylnorajmaline + S-Adenosyl-L-methionine <=> 17-O-Acetylajmaline + S-Adenosyl-L-homocysteine.
17-O-Acetylajmaline <=> Ajmaline. Reaction R07513: 17-O-Acetylajmaline + H2O <=> Ajmaline + Acetate [EC 3.1.1.80]. Catalysed by acetylajmaline esterase (AAE, K21026).
Ajmaline <=> 4-Methylajmaline. Reaction R13356: S-Adenosyl-L-methionine + Ajmaline <=> S-Adenosyl-L-homocysteine + 4-Methylajmaline [EC 2.1.1.393]. Catalysed by ajmaline N-methyltransferase (ANMT, K27844).
2,3,4,5-Tetrahydrodipicolinate <=> N-Acetyl-L-2-amino-6-oxopimelate. Reaction R04364: 2,3,4,5-Tetrahydrodipicolinate + Acetyl-CoA + H2O <=> N-Acetyl-L-2-amino-6-oxopimelate + CoA [EC 2.3.1.89, 2.3.1.-]. Catalysed by tetrahydrodipicolinate N-acetyltransferase (dapH, dapD, K05822); putative acetyltransferase (tabB, K19107).
meso-2,6-Diaminoheptanedioate <=> L-2-Amino-6-oxoheptanedioate. Reaction R02755: meso-2,6-Diaminoheptanedioate + NADP+ + H2O <=> L-2-Amino-6-oxoheptanedioate + Ammonia + NADPH + H+ [EC 1.4.1.16]. Catalysed by diaminopimelate dehydrogenase (dapdh, K03340).
Links L-2-Amino-6-oxoheptanedioate and 2,3,4,5-Tetrahydrodipicolinate. Reaction R04336: L-2-Amino-6-oxoheptanedioate <=> 2,3,4,5-Tetrahydrodipicolinate + H2O. Non-enzymatic.
Shikimate <=> 3-Dehydroshikimate. Reaction R02415: Shikimate + PQQ <=> 3-Dehydroshikimate + PQQH2 [EC 1.1.5.8]. Catalysed by quinate dehydrogenase (quinone) (quiA, K05358).
Shikimate <=> 3-Dehydroshikimate. Reaction R06847: Shikimate + NAD+ <=> 3-Dehydroshikimate + NADH + H+ [EC 1.1.1.24, 1.1.1.282]. Catalysed by quinate/shikimate dehydrogenase (ydiB, K05887).
L-Arginine <=> Urea + L-Ornithine. Reaction R00551: L-Arginine + H2O <=> L-Ornithine + Urea [EC 3.5.3.1]. Catalysed by arginase (rocF, arg, K01476).
Urea <=> Urea-1-carboxylate. Reaction R00774: ATP + Urea + HCO3- <=> ADP + Orthophosphate + Urea-1-carboxylate [EC 6.3.4.6]. Catalysed by urea/guanidine carboxylase (uca, K01941); urea carboxylase / allophanate hydrolase (DUR1, K14541).
Urea-1-carboxylate <=> CO2. Reaction R00005: Urea-1-carboxylate + H2O <=> 2 CO2 + 2 Ammonia [EC 3.5.1.54]. Catalysed by allophanate hydrolase (atzF, K01457); urea carboxylase / allophanate hydrolase (DUR1, K14541).
L-Arginine <=> L-Citrulline. Reaction R00552: L-Arginine + H2O <=> L-Citrulline + Ammonia [EC 3.5.3.6]. Catalysed by arginine deiminase (arcA, K01478).
L-Arginine <=> L-Citrulline. Reaction R00557: 2 L-Arginine + 4 Oxygen + 3 NADPH + 3 H+ <=> 2 Nitric oxide + 2 L-Citrulline + 3 NADP+ + 4 H2O [EC 1.14.13.39]. Catalysed by nitric-oxide synthase, brain (NOS1, K13240); nitric-oxide synthase, inducible (NOS2, K13241); nitric-oxide synthase, endothelial (NOS3, K13242).
L-Arginine <=> Agmatine. Reaction R00566: L-Arginine <=> Agmatine + CO2 [EC 4.1.1.19]. Catalysed by arginine decarboxylase (K01583); arginine decarboxylase (adiA, K01584); arginine decarboxylase (speA, K01585); arginine decarboxylase (pdaD, K02626).
Agmatine <=> Putrescine. Reaction R01157: Agmatine + H2O <=> Putrescine + Urea [EC 3.5.3.11]. Catalysed by agmatinase (speB, K01480).
Agmatine <=> N-Carbamoylputrescine. Reaction R01416: Agmatine + H2O <=> N-Carbamoylputrescine + Ammonia [EC 3.5.3.12]. Catalysed by agmatine deiminase (aguA, K10536).
Agmatine <=> N1-[(S)-3-amino-3-carboxypropyl]agmatine. Reaction R13291: N1-[(S)-3-amino-3-carboxypropyl]agmatine + NADP+ + H2O <=> Agmatine + L-Aspartate 4-semialdehyde + NADPH + H+ [EC 1.5.1.55]. Catalysed by carboxyaminopropylagmatine dehydrogenase (capadh, K27502).
